A drug

## Efficacy
  Enzyme replacement (this drug)

## Diseases
  Plasminogen deficiency type 1

## Targets
  PLG

## Pathways of the targets
  Neuroactive ligand-receptor interaction (hsa04080)
  Complement and coagulation cascades (hsa04610)

The drug described above: Plasminogen
KEGG drug D12149
Also called: Glu-plasminogen; Plasminogen, human-tvmh; Ryplazim (TN)

## Classification
  Target-based classification of drugs > Peptidases and inhibitors > Serine peptidases > Chymotrypsin family > PLG
  New drug approvals in the USA [br08319.html] > Cellular and gene therapy products
  New drug approvals in the USA, Europe and Japan [br08328.html] > Approval dates by FDA, EMA and PMDA

## Cross-references
  CAS: 9001-91-6
  PubChem: 497620562
